Automatic matches of the figure's words to Homo sapiens gene names (unchecked): CDK2, ATM, ATR, BID, MYC, BAX, MIR650, MDM2, PERP, PTEN, TSC2, COP1, BAD, CASP9

Caption: KEGG-defined p53 signaling pathway with dysregulated mRNA and miRNA highlighted.
Paper: The p53-signaling pathway and colorectal cancer: interactions between downstream p53 target genes and miRNAs. Martha L. Slattery, et al. Genomics. 2019 Jul;111(4):762-771. PMC6274615, F1
Pathway figure: KEGG-defined p53 signaling pathway with dysregulated mRNA and miRNA highlighted
